Regulon: RIM101 regulon
Organism: Candida albicans SC5314
Source: YEASTRACT+ (part 4 of 4)
Targets: 4099 genes: 4 with DNA binding evidence, 4099 with expression evidence, 4 with both
Sign: positive means that the factor raises the gene's expression
Systematic name: C1_14340C_A
Product: alkaline-responsive transcriptional regulator

ARO4, ARX1, ASG1, ASN1, ATF1, BAS1, BLM3, BMS1, BRE1, BUD21, BUD22, BUD23, C1_00160C_A, C1_01150C_A, C1_01470W_A, C1_01530C_A, C1_01590C_A, C1_01910W_A, C1_02090C_A, C1_02330C_A, C1_02900C_A, C1_02960C_A, C1_03360W_A, C1_03370W_A, C1_03630W_A,
C1_03790C_A, C1_03830C_A, C1_03840W_A, C1_04040C_A, C1_04350C_A, C1_04510W_A, C1_04530C_A, C1_04600C_A, C1_04710C_A, C1_04970W_A, C1_05220C_A, C1_05360C_A, C1_05380C_A, C1_05630C_A, C1_05660C_A, SKY1, C1_06400C_A, C1_06440C_A, C1_06530C_A, C1_06540C_A, C1_06760C_A, C1_06770W_A, C1_06800W_A, C1_06890C_A, C1_07090C_A,
C1_07130C_A, C1_07210C_A, C1_07220W_A, C1_07570C_A, C1_07660W_A, C1_07790C_A, C1_07950C_A, C1_08110W_A, C1_08630W_A, C1_08700W_A, C1_08820C_A, C1_08960W_A, C1_09040C_A, C1_09210C_A, C1_09300C_A, C1_09330W_A, C1_09570W_A, C1_09710C_A, C1_09810W_A, C1_09820C_A, C1_10110W_A, C1_10620W_A, C1_10630C_A, C1_10880W_A, C1_10950C_A,
C1_10970W_A, C1_11000C_A, C1_11160C_A, C1_12350W_A, C1_12680W_A, C1_12760W_A, C1_12820C_A, C1_12950W_A, C1_13010W_A, C1_13030C_A, C1_13060C_A, C1_13130C_A, C1_13370W_A, C1_13720W_A, C1_14050C_A, C1_14080W_A, C1_14160W_A, AEP3, C1_14520W_A, C2_00090W_A, HMA1, C2_00280C_A, C2_00310W_A, C2_00410C_A, C2_00540W_A,
C2_00620C_A, C2_00650W_A, C2_00690W_A, C2_00820W_A, C2_01050W_A, C2_01060C_A, C2_01070W_A, C2_01220W_A, C2_01240C_A, C2_01510C_A, C2_01750C_A, C2_02120W_A, C2_02360C_A, C2_02420C_A, C2_02540W_A, C2_02630W_A, C2_02720W_A, MUD2, C2_02820C_A, C2_02960C_A, C2_03000C_A, C2_03360W_A, C2_03410W_A, C2_03550C_A, C2_03560C_A,
C2_03830W_A, C2_04080W_A, C2_04120C_A, C2_04180C_A, TIF33, C2_04570W_A, C2_04820W_A, C2_04960C_A, C2_05080C_A, C2_05160C_A, C2_05270W_A, C2_05710C_A, C2_05750W_A, C2_05840W_A, C2_05960C_A, C2_06090W_A, C2_06120C_A, C2_06200C_A, C2_06230W_A, C2_06660W_A, C2_06850W_A, C2_07000W_A, C2_07110C_A, C2_07360W_A, C2_07740W_A,
C2_07860W_A, C2_07920W_A, C2_08090W_A, C2_08180C_A, C2_08530C_A, C2_08840W_A, PPR11, C2_09500W_A, C2_09510C_A, C2_09660W_A, C2_09920W_A, PPR7, C2_10730W_A, C2_10740C_A, ORC2, C2_10810W_A, C2_10820C_A, C3_00100W_A, C3_00410C_A, C3_00420W_A, C3_00450C_A, C3_00510W_A, C3_00590W_A, C3_00660W_A, C3_00830C_A,
C3_00910W_A, C3_01430W_A, C3_01520C_A, C3_01560W_A, C3_01850W_A, C3_02020W_A, C3_02040C_A, C3_02180C_A, C3_02210C_A, C3_02350W_A, C3_02760C_A, C3_02850C_A, C3_03070W_A, C3_03260W_A, C3_03310C_A, C3_03330C_A, C3_03840C_A, C3_04370C_A, SNU13, C3_04510W_A, C3_04700W_A, C3_05140C_A, C3_05160C_A, C3_05460W_A, C3_05800W_A,
C3_05860C_A, C3_06150W_A, C3_06160C_A, C3_06370C_A, C3_06390W_A, C3_06420C_A, C3_06440W_A, C3_06740W_A, C3_06760W_A, C3_06830C_A, C3_07400W_A, C3_07420W_A, C3_07600W_A, C3_07650C_A, RAD4, HIR3, C3_07690C_A, C3_07700W_A, C3_07800C_A, C3_07900C_A, C3_07910W_A, C4_00100C_A, C4_00490W_A, C4_00690C_A, C4_00750C_A,
C4_00880W_A, C4_01610C_A, C4_01660W_A, C4_01710C_A, C4_01720C_A, C4_01730C_A, C4_01820C_A, C4_02090C_A, C4_02260C_A, C4_02430W_A, C4_02580W_A, C4_02680C_A, C4_02780W_A, C4_02850W_A, C4_02880C_A, C4_03040W_A, C4_03150W_A, C4_03230C_A, C4_03680C_A, C4_03700W_A, C4_03720C_A, C4_03730C_A, C4_03740W_A, C4_03830W_A, SAK1,
C4_04500C_A, C4_04720W_A, C4_04810C_A, C4_05010W_A, C4_05180C_A, C4_05230C_A, C4_05330C_A, C4_05650W_A, C4_05740C_A, C4_05850C_A, C4_05870C_A, C4_06090C_A, C4_06210C_A, SYF1, C4_06670W_A, C4_06680C_A, C4_06790W_A, RVB1, C4_06850C_A, C4_06940C_A, C4_06950W_A, MNN46, C4_07060W_A, BRR2, C4_07130W_A,
C5_00030W_A, C5_00150C_A, C5_00260W_A, C5_00280C_A, C5_00310C_A, C5_00350C_A, C5_00820W_A, SET5, C5_01110W_A, PPR4, C5_01170W_A, C5_01190W_A, C5_01430C_A, C5_01540W_A, C5_01550C_A, C5_01610W_A, C5_01730W_A, C5_01870W_A, RIB2, C5_01960C_A, C5_02010C_A, C5_02020C_A, C5_02070C_A, C5_02130W_A, C5_02200W_A,
C5_02590C_A, C5_02660C_A, SNU66, C5_03640W_A, C5_03700C_A, C5_04610W_A, C5_04710W_A, C5_04720C_A, C5_04900C_A, C5_04910W_A, C5_04990W_A, C5_05340W_A, C5_05510C_A, C6_00380C_A, C6_00560W_A, C6_00640C_A, C6_00690W_A, C6_01040C_A, C6_01590W_A, C6_01780C_A, C6_01890C_A, C6_01950C_A, C6_02230W_A, C6_02290C_A, C6_02350C_A,
C6_02370C_A, C6_02380W_A, C6_02430W_A, C6_02690C_A, C6_02810C_A, C6_02880W_A, C6_03210C_A, C6_03380W_A, C6_03390W_A, C6_03440W_A, C6_03460W_A, C6_03540W_A, C6_04050W_A, C6_04060W_A, C6_04180W_A, C6_04260C_A, C6_04300W_A, C6_04440C_A, C6_04450W_A, C6_04510C_A, C6_04530C_A, C7_00010C_A, C7_00160C_A, C7_00270W_A, C7_00330C_A,
C7_00490C_A, C7_00500W_A, C7_00810W_A, C7_00840C_A, C7_01030C_A, C7_01170C_A, C7_01510W_A, C7_01570C_A, C7_01660C_A, C7_02110W_A, C7_02160W_A, C7_02340C_A, C7_02460C_A, C7_02930C_A, SAP190, C7_03270W_A, C7_03400C_A, SDD3, C7_03850W_A, C7_03890C_A, C7_04140C_A, C7_04150W_A, C7_04200C_A, CAM1-1, CAS5,
CAT8, CCC2, CCT2, CCT3, CCT6, CCT7, CCT8, CCW14, CDC39, CDC60, CEF3, CEM1, CET1, CFL2, CFL4, CHR1, CHS3, CIC1, CKA1, CKA2, CNH1, CNS1, COI1, CPH2, CRM1,
CRZ1, CR_00010C_A, CR_00230W_A, CR_00340C_A, CR_00460C_A, CR_00570W_A, CR_00670C_A, CR_01260W_A, CR_01380W_A, CR_01410C_A, CR_01600C_A, PRP24, CR_01780W_A, CR_01820W_A, CR_01950W_A, CR_02030C_A, CR_02060W_A, CR_02420W_A, CR_02430C_A, CR_02440W_A, CR_02550C_A, CR_02610C_A, CR_02620C_A, CR_02890C_A, CR_03200C_A,
CR_03360W_A, CR_03660C_A, CR_03700C_A, CR_03940W_A, CR_04110W_A, CR_04140W_A, CR_04160C_A, CR_04170W_A, CR_04240C_A, CR_04300W_A, CR_04450C_A, CR_04500C_A, CR_04600W_A, CR_04750W_A, CR_05160C_A, CR_05550C_A, CR_06140W_A, CR_06230W_A, CR_06330C_A, CR_06450W_A, CR_06680C_A, CR_06790C_A, CR_06840W_A, ORC5, CR_06970C_A,
CR_07030C_A, CR_07080W_A, CR_07200W_A, FUN30, DBP6, CR_07910C_A, CR_07940W_A, CR_08000C_A, CR_08110W_A, CR_08280W_A, CR_08480C_A, CR_08500W_A, CR_08580C_A, CR_08590W_A, CR_08940W_A, CR_09310W_A, CR_09740W_A, CR_09800C_A, GNP2, CR_09990W_A, CR_10140W_A, CR_10170C_A, CR_10410C_A, CR_10470C_A, CR_10750C_A,
CSI2, CTF1, CYS3, CYS4, DAL81, DBP2, DBP3, DBP5, DBP7, DBP8, DCR1, DED1, DED81, DIM1, DIP2, DIP5, DOT4, DOT6, DPS1-1, DRG1, DRS1, DUR4, EAP1, ECM1, ECM39,
EFT2, ELF1, ELP3, ENA2, ENP1, ENP2, EPL1, ERB1, ERF1, ESP1, EST1, FAD3, FAL1, FCA1, FCY21, FCY23, FET31, FET34, FGR14, FGR23, FGR50, FHL1, FLC3, FLO9, FRE10,
FRS1, FRS2, FTH2, FTR2, FUN12, FUN31, FUR1, FZO1, GAP4, GAR1, GCD1, GCD11, GCD2, GCD6, GCD7, GCN1, GCN20, GCN3, GCR3, GCS1, GCV1, GCV2, GIS2, GLE2, GLN1,
GLN3, GLN4, GNP3, GOA1, GRF10, GRS1, GUA1, GUS1, GUT2, GZF3, HAL9, HAM1, HAS1, HBR3, HCA4, HCR1, HGH1, HGT10, HGT12, HGT14, HGT16, HGT8, HIP1, HIS1, HIS3,
HIS4, HIS5, HIS7, HIT1, HMT1, HMX1, HOL2, HOL4, HOM2, HOM3, HPT1, HTS1, IFF3, IFF9, IFM3, ILS1, ILV2, ILV3, IMH3, IML1, IMP4, INO1, IPT1, JIP5, KAP120,
KRE30, KRR1, KRS1, KTI12, LAS1, LEU3, LEU42, LHP1, LIG1, LTV1, LYS2, LYS21, LYS22, LYS4, MAK21, MAK5, MBP1, MDJ1, MDM34, MDN1, MEF2, MES1, MET10, MET2, MET28,
MEX67, MIS11, MIS12, MLH3, MLT1, MNN13, MNN14, MPP10, MRPL3, MRT4, MSI3, MSS116, MSS51, MSU1, MTG2, MXR1, NAM7, NAN1, NCE103, NCS2, NEP1, NHP2, NIP1, NIP7, NMA111,
NMD3, NMD5, NOC2, NOC4, NOG1, NOG2, NOP1, NOP10, NOP13, NOP14, NOP15, NOP4, NOP5, NOP6, NOP8, NPL3, NRP1, NSA1, NSA2, NUC2, NUP, NUP159, NUP188, NUP49, NUP60,
NUP85, OFD1, OLE2, OPT1, OPT8, ORC4, PAPALPHA, PBP2, PDC2, PES1, PET127, PGA15, PGA55, PHM7, PHO4, PIF1, POL2, POL5, POP3, PPT1, PRN3, PRO1, PRO2, PRP22, PRP39,
PRP5, PRP8, PRR2, PRS1, PRS5, PRT1, PSO2, PTC2, PTH2, PUF3, PUS4, PUS7, PUT1, PUT2, PWP1, PWP2, RAD1, RAD32, RAT1, RCL1, RCY1, REI1, REP1, REX2, RHD1,
RIA1, RIM101, RIO2, RIT1, RIX7, RLI1, RLM1, RLP24, RMS1, RMT2, RNR1, RNR21, RNR3, RPA135, RPA190, RPA34, RPB8, RPC10, RPC11, RPC19, RPC31, RPC40, RPF1, RPF2, RPG1A,
RPL12, RPL17B, RPL2, RPL25, RPL27A, RPL29, RPL35, RPL42, RPL7, RPO21, RPO26, RPO41, RPS22A, RPS25B, RPS27, RPS30, RPS5, RPS6A, RPS8A, RRN11, RRN3, RRP15, RRP6, RRP8, RRP9,
RRS1, RSM22, RTA3, RVB2, SAL6, SAM4, SAM50, SAS10, SCH9, SDA1, SDH4, SEO1, SER1, SER2, SER33, SES1, SFL1, SFP1, SGD1, SGS1, SHM1, SIK1, SIM1, SKO1, SNM1,
SNQ2, SOF1, SOL1, SPB1, SPB4, SPE1, SPE2, SPL1, SPO75, SPR1, SPT6, SRP40, SSB1, SSF1, SSY1, SSZ1, STR2, SUA71, SUI2, SUI3, SUP35, SUV3, TBF1, TCP1, TFG1,
THG1, THR4, THS1, TIF, TIF11, TIF3, TIF34, TIF35, TIF4631, TIF5, TIM44, TIM50, TOM70, TOP1, TOP2, TPT1, TRA1, TRK1, TRM1, TRM2, TRM9, TRP2, TRP3, TRP4, TRP5,
TRY3, TSC2, TSR1, TSR2, TYS1, UBA4, UBP1, UBR1, UGA4, ULP1, URA2, URA4, URA5, URA7, URK1, UTP13, UTP15, UTP18, UTP20, UTP21, UTP22, UTP4, UTP5, UTP8, UTP9,
VAS1, VID21, WAR1, WRS1, YBN5, YDJ1, YHB4, YMC1, YML6, YOR1, YTM1, YVH1, ZCF1, ZCF15, ZCF17, ZCF2, ZCF20, ZCF28, ZCF5, ZCF7, ZNC1, ZPR1, ZUO1

RNA-seq - wt vs TF overexpression (indirect evidence; PMID 29311085). Strain CAI4. Condition: Acidic pH (4.0). Genes negatively regulated (149):
AAT21, ADR1, BCR1, BUD14, C1_02320C_A, C1_02500W_A, C1_02800W_A, C1_04590W_A, C1_05320C_A, C1_05440C_A, C1_07610C_A, C1_07850C_A, C1_09930W_A, C1_10230C_A, C1_10520W_A, C1_13100W_A, C2_01630W_A, C2_02840C_A, C2_03340W_A, C2_04100W_A, C2_06320W_A, C2_06780C_A, C2_08340C_A, C2_08770C_A, IRF1,
C2_08910C_A, C2_08920W_A, C2_10050W_A, C3_02010C_A, C3_02070C_A, C3_02360C_A, C3_02570W_A, C3_03020W_A, BET5, C3_03680W_A, C3_05750C_A, IML3, C3_07100C_A, C4_00530C_A, C4_01630C_A, C4_03300C_A, C4_03990C_A, C4_04270W_A, C4_04980W_A, C4_06140C_A, C4_07000W_A, C4_07010C_A, C5_03710C_A, C5_04180W_A, C5_04480C_A,
C5_04980W_A, C5_05070W_A, C5_05240C_A, C6_01960W_A, C6_02330W_A, C6_03300C_A, CCZ1, PHO80, C6_03990C_A, C6_04470C_A, C6_04550C_A, C7_01320W_A, C7_01700W_A, C7_02370W_A, C7_03310W_A, C7_04320W_A, CAR1, CCN1, CDR1, CHC1, CPH1, CR_00110W_A, CR_00380W_A, CR_00870C_A, CR_01170W_A,
CR_01440C_A, CR_02260C_A, CR_02270C_A, CR_02300C_A, CR_03860C_A, CR_04680C_A, CR_06270W_A, CR_08380C_A, CR_08830W_A, CR_09090C_A, CR_09560C_A, CR_09700W_A, CR_09750C_A, CUP1, DCK1, DSL1, ECM14, FAB1, FAV1, FAV2, FGR6-1, FGR6-10, GAC2, GFA1, HAP2,
HAP31, HAP43, HSE1, IPK2, ISU1, JEM1, KEX2, LIP5, MAF1, MCR1, MDJ2, MTLA2, PGA17, PGA46, PHO84, PIKA, PLC2, PMC1, PRN4, PXA1, PXA2, RBT4, RFX2, SAP4, SAP7,
SAP8, SAP9, SCR1, SEC9, SEF1, SEF2, SHA3, SPO11, STE18, SUA72, TEF4, TRY6, UGP1, VTC3, YAK1, YVC1, ZCF4, C2_00670C_A, C1_02560W_A, CR_09030C_A, CR_01460C_A, C6_01260W_A, C1_06140C_A, C6_01250W_A

RNA-seq analysis - WT vs TF Deletion (indirect evidence; PMID 29311085). Strain SC5314. Condition: Grown in SC medium buffered at pH 4 with citrate buffer at 30 ºC with agitation until reaching na OD600 of 0.6-0.8. Transcription factor gene deletion. Genes positively regulated (272):
ABG1, AMO2, AMS1, APM1, ARC15, ARG1, ARG11, ARG4, ATO9, ATP18, BIO2, BMT1, C1_00980W_A, PMP5, C1_02770W_A, C1_03620C_A, C1_03660W_A, C1_03720C_A, IFD1, C1_04720W_A, C1_04820C_A, C1_05270C_A, C1_05920W_A, C1_06070W_A, C1_06190C_A,
C1_06500W_A, C1_06750W_A, C1_07010W_A, C1_08440C_A, C1_08680C_A, C1_08690W_A, C1_09430W_A, RFA3, C1_09840C_A, C1_10350C_A, C1_10750C_A, C1_11110C_A, C1_11580W_A, C1_12400C_A, C1_12910W_A, C1_13260W_A, C1_14090W_A, C1_14430C_A, C2_00060C_A, C2_00630C_A, C2_01030W_A, C2_01930C_A, C2_02110C_A, C2_02190C_A, C2_02280W_A,
C2_02420C_A, C2_02570W_A, C2_02870W_A, C2_03290W_A, C2_03450W_A, C2_03950W_A, C2_04160W_A, C2_04670W_A, C2_04790C_A, C2_05130W_A, ECS2, C2_05810W_A, C2_05880W_A, C2_06440C_A, C2_06630C_A, C2_06800C_A, C2_07190C_A, C2_08060W_A, C2_08900W_A, C2_09650W_A, C2_09780C_A, C2_10010C_A, C2_10200W_A, C2_10630W_A, C2_10650W_A,
C3_00170C_A, C3_00210C_A, C3_00340W_A, C3_01420C_A, C3_01820W_A, C3_02030W_A, C3_02270W_A, C3_02710W_A, C3_03370C_A, C3_03690W_A, C3_03920W_A, C3_04170W_A, C3_04310C_A, C3_05120C_A, C3_05320W_A, C3_05680W_A, C3_06240C_A, C3_07280C_A, C3_07370W_A, C4_03710C_A, C4_04560C_A, C4_07140W_A, C5_00090C_A, C5_00120W_A, C5_00130C_A,
C5_01070C_A, C5_01230C_A, C5_02220C_A, C5_03290C_A, C5_03410C_A, C5_03440W_A, C5_03570W_A, C5_03960W_A, C5_05340W_A, C5_05350W_A, C5_05360C_A, C5_05440C_A, C5_05460C_A, RHT1, C6_00550W_A, C6_01210W_A, C6_01880W_A, C6_02210W_A, C6_03130W_A, C6_03740W_A, C6_04230W_A, C6_04240W_A, C6_04320C_A, C7_00140C_A, C7_01430C_A,
C7_01680C_A, C7_02120C_A, C7_02660C_A, C7_02920W_A, C7_03580C_A, CDA2, CRC1, CRD2, CR_00290W_A, CR_00910W_A, CR_01280C_A, BIO4, CR_02470W_A, CR_02880W_A, VHT1, CR_03510W_A, CR_03560W_A, CR_04730W_A, CR_05150W_A, CR_05800C_A, CR_06630W_A, CR_06850C_A, CR_07220C_A, CR_07680C_A, CR_08930C_A,
CR_09060W_A, CR_09070C_A, CR_09640C_A, CR_09940W_A, CTA24, CTR1, CUP5, CYC3, CYP1, DES1, DFG5, DPM1, DPP1, DUT1, EAF3, ECE1, EMP24, ERG10, ERG24, ERG28, ERG3, ERG4, ERG6, ERP5, EST1,
FEN12, FRE30, FRE7, GDI1, GLX3, GPD1, GTT12, HEM1, HET1, HHF1, HHF22, HIS1, HPA2, HRR25, HRT1, HTS1, IFD3, IFD6, IFE1, IFU5, IHD1, IHD2, ILV3, IPP1, IRO1,
IST2, KRE1, LSM6, C5_01700W_A, MRP2, MRPL10, MRPL33, MTM1, MTR2, MUM2, NAT2, NDT80, NRG1, PET100, PEX11, PEX4, PFY1, PGA4, PGA48, PIN3, PRC3, PRP22, PST2, PST3, RCT1,
RDI1, RER2, RIB4, RIB5, RIM101, RPN5, RUB1, SAM2, SAM35, SAR1, SBA1, SEC13, SNL1, SOD3, SRR1, SSR1, SVF1, TES1, TIM12, TIM21, TLO34, TLO4, TOM6, TOM7, TPM2,
TRX1, TSA1, TSA1B, TUP1, UBC4, UBI4, UFE1, URA3, URE2, VMA10, VMA11, VMA4, VMA7, VRP1, WAL1, YHM1, YKE2, YKT6, YPT1, YPT72, tE(UUC)1, tE(UUC)7

RNA-seq analysis - TF Over-expression vs WT (indirect evidence; PMID 29311085). Strain SC5314. Condition: Grown in SC medium buffered at pH 4 with citrate buffer at 30 ºC with agitation until reaching na OD600 of 0.6-0.8. Transcription factor gene overexpression. Genes negatively regulated (884):
ABG1, ABP1, ABP2, ACF2, ACT1, AGT1, AGM1, AGO1, AHA1, AHP1, AHP2, ALD6, ALG5, AMO1, AMO2, AMS1, APE3, APG7, APL4, APR1, ARA1, ARC15, ARC18, ARC19, ARC35,
ARC40, ARE2, ARF2, ARF3, ARG1, ARG3, ARG4, ARG8, ARO9, ARP2, ARP3, ASR1, ASR2, ASR3, ATO5, AUT7, AVT7, AYR2, BBC1, BCY1, BFA1, BIO2, BLP1, BMH1, BMT3,
BNR1, BPH1, BZZ1, C1_00270W_A, C1_00310W_A, C1_00320W_A, C1_00420W_A, C1_00580W_A, C1_00630W_A, C1_00660C_A, C1_00790W_A, C1_00860W_A, GAC1, C1_01300W_A, C1_01400C_A, C1_01930W_A, C1_02060W_A, C1_02100W_A, C1_02220C_A, C1_02270C_A, C1_02470W_A, C1_02510W_A, MNN44, PMP5, C1_02780W_A,
ATG17, C1_03140W_A, C1_03150C_A, C1_03270W_A, C1_03510C_A, C1_03600W_A, C1_03620C_A, C1_03660W_A, C1_03720C_A, IFD1, C1_04030W_A, C1_04200C_A, C1_04460C_A, C1_04470C_A, C1_04700C_A, C1_04930C_A, C1_05670W_A, C1_06030C_A, C1_06190C_A, C1_06200W_A, C1_06390W_A, C1_06480C_A, C1_06500W_A, C1_06630W_A, C1_06920C_A,
RTT102, C1_07400C_A, C1_07490C_A, C1_07840W_A, C1_07860W_A, C1_08530W_A, C1_08680C_A, C1_08730W_A, C1_09060C_A, C1_09340C_A, C1_09650W_A, RFA3, C1_09980C_A, C1_10060C_A, C1_10090C_A, C1_10240C_A, C1_10280C_A, C1_10310W_A, C1_10360C_A, GPC1, C1_10510W_A, C1_10750C_A, C1_11010C_A, C1_11120C_A, C1_11260C_A,
C1_11270W_A, C1_11580W_A, C1_11620W_A, C1_11890W_A, C1_11920W_A, C1_11950W_A, C1_11960C_A, C1_12140W_A, C1_12240C_A, C1_12400C_A, C1_12880C_A, C1_12930C_A, C1_13260W_A, C1_13270W_A, C1_13280C_A, C1_13430C_A, C1_13650C_A, ATG12, C1_14030W_A, C1_14060W_A, C1_14090W_A, C2_00060C_A, C2_00420W_A, C2_00510W_A, C2_00630C_A,
C2_00740C_A, C2_00860C_A, C2_00870W_A, C2_01250W_A, C2_01440C_A, C2_01540W_A, C2_01650W_A, C2_01660C_A, ZRT3, C2_02260W_A, C2_02410W_A, SDH8, BNA32, C2_02670C_A, C2_02870W_A, C2_02910W_A, C2_02920W_A, C2_03020C_A, C2_03170W_A, C2_03210W_A, C2_03290W_A, C2_03530W_A, C2_03970W_A, C2_04340C_A, C2_04480W_A,
C2_04490W_A, C2_04830W_A, C2_05130W_A, C2_05290C_A, C2_05510C_A, ECS2, OSH4, C2_06560W_A, C2_06610C_A, C2_06630C_A, C2_06710W_A, C2_06770W_A, C2_06800C_A, C2_06890C_A, C2_07010W_A, ZTA1, C2_07140W_A, C2_07220W_A, C2_07630C_A, C2_07640W_A, C2_07650C_A, C2_07720C_A, C2_08390W_A, C2_08420W_A, C2_08540C_A,
C2_08620W_A, C2_08720W_A, RPN12, C2_09040W_A, C2_09590C_A, C2_09620W_A, C2_09630C_A, C2_09650W_A, C2_09680W_A, C2_09710C_A, C2_09780C_A, C2_09810C_A, C2_09910C_A, C2_09960W_A, C2_09980W_A, C2_10010C_A, C2_10070W_A, C2_10200W_A, C2_10470C_A, C2_10630W_A, C2_10670W_A, C2_10720C_A, C2_10870W_A, C3_00210C_A, C3_00400C_A,
C3_00520W_A, C3_01020W_A, C3_01130C_A, C3_01190C_A, C3_01420C_A, C3_01510W_A, C3_01620W_A, C3_01820W_A, C3_01940C_A, C3_02090C_A, C3_02140C_A, C3_02270W_A, C3_02330C_A, YSY6, C3_02710W_A, C3_02990C_A, C3_03080W_A, C3_03150W_A, C3_03270W_A, C3_03370C_A, C3_03410C_A, C3_03460C_A, C3_03530W_A, C3_03690W_A, C3_04130W_A,
C3_04190W_A, C3_04310C_A, C3_04420W_A, C3_04630W_A, C3_04650W_A, C3_04780C_A, C3_04790W_A, C3_04800C_A, C3_04970C_A, C3_05080W_A, C3_05300C_A, C3_05360C_A, C3_05680W_A, C3_05760W_A, HAL3, C3_06490W_A, C3_06550C_A, C3_06670C_A, C3_06690C_A, C3_06710W_A, C3_06730W_A, C3_06750W_A, C3_06860C_A, C3_06920W_A, C3_07120W_A,
C3_07330W_A, C3_07380W_A, EVP1, C3_07840C_A, VMA6, C4_00050W_A, C4_00080C_A, C4_00170W_A, C4_00190W_A, C4_00290C_A, C4_00410W_A, C4_00500W_A, C4_00680W_A, C4_00840W_A, C4_00910C_A, C4_00950C_A, C4_01140C_A, C4_01510W_A, C4_01840C_A, C4_01950W_A, C4_02040W_A, C4_02160C_A, C4_02200C_A, C4_02340W_A, C4_02460W_A,
CAC1, C4_02620C_A, C4_02860W_A, C4_03000C_A, C4_03050C_A, C4_03370C_A, C4_03710C_A, C4_03770W_A, C4_04110W_A, C4_04140W_A, C4_04330C_A, C4_04440W_A, C4_05000W_A, C4_05080C_A, C4_05380C_A, C4_05390W_A, C4_05890W_A, C4_05900C_A, C4_06690C_A, C4_06740C_A, SEM1, C4_07040W_A, C4_07200C_A, C4_07210W_A, C5_00040C_A,
C5_00080C_A, C5_00100C_A, EIP1, C5_00580W_A, C5_00750C_A, C5_01200W_A, C5_01230C_A, C5_01410C_A, C5_01420W_A, C5_01880C_A, INP54, C5_02220C_A, C5_02390C_A, C5_02400W_A, C5_02520W_A, C5_02580W_A, C5_02690W_A, C5_02830W_A, C5_03170C_A, C5_03260C_A, C5_03440W_A, C5_03490C_A, C5_03510C_A, C5_03560W_A, C5_03570W_A,
C5_03780C_A, C5_03870C_A, C5_03940C_A, C5_03960W_A, C5_04150C_A, C5_04260W_A, C5_04470C_A, C5_05020C_A, C5_05200C_A, C5_05210W_A, C6_00210W_A, C6_00270W_A, C6_00700C_A, C6_00710W_A, GPX31, C6_00890W_A, AIP5, C6_00930C_A, C6_00940C_A, C6_00980C_A, C6_01300W_A, C6_01460C_A, GBU1, C6_01880W_A, C6_02030C_A,
C6_02180W_A, C6_02210W_A, C6_02450W_A, C6_02490C_A, C6_02530C_A, C6_02560W_A, C6_02940C_A, C6_03260W_A, C6_03470W_A, C6_03590C_A, C6_03880W_A, C6_03960W_A, C6_04100W_A, C6_04230W_A, C6_04280W_A, C6_04410C_A, C6_04420W_A, C7_00140C_A, C7_00230W_A, C7_00350C_A, C7_00420C_A, C7_00680W_A, C7_00790W_A, C7_01230C_A, C7_01380W_A,
C7_01390W_A, C7_01710W_A, C7_01740C_A, C7_01930C_A, C7_02170C_A, C7_02920W_A, C7_03030W_A, C7_03140W_A, C7_03150W_A, C7_03160W_A, C7_03350C_A, C7_03370C_A, C7_03460W_A, C7_03580C_A, C7_03680W_A, C7_03780C_A, C7_03860W_A, ENV7, C7_04280C_A, CAF16, CAG1, CAP4, CAT1, CAT2, CBK1,
CBP1, CBR1, CCE1, CCP1, CCS1, CDC10, CDC11, CDC12, CDC21, CDC3, CDC50, CDC54, CEK1, CHT4, CIP1, CLC1, CMD1, COF1, COQ4, CPY1, CRC1, CRN1, CRZ2, CR_00090C_A, CR_00130C_A,
CR_00290W_A, CR_00530W_A, CR_00880W_A, CR_00990W_A, TAF10, CR_01180W_A, CR_01280C_A, CR_01350C_A, NNF1, CR_01490C_A, BIO4, BIO3, CR_02380C_A, CR_02780W_A, CR_02800C_A, CR_02880W_A, CR_03000C_A, CR_03120W_A, CR_03130W_A, CR_03470W_A, CR_03510W_A, CR_03600C_A, CR_03620C_A, CR_03690W_A, SEC63,
CR_04350C_A, CR_04490C_A, CR_04650W_A, CR_04730W_A, CR_04770C_A, CR_04870C_A, CR_04880W_A, CR_05010W_A, CR_05310W_A, CR_05750W_A, CR_05800C_A, CR_06010W_A, CR_06070W_A, CR_06100C_A, CR_06170W_A, CR_06260W_A, HRD1, CR_06500C_A, CR_06510W_A, CR_06570C_A, CR_06690C_A, CR_06850C_A, CR_07140C_A, CR_07160C_A, CR_07220C_A,
CR_07230W_A, CR_07480W_A, CR_07680C_A, CR_08050C_A, CR_08350W_A, CR_08420W_A, CR_08650C_A, CR_08670C_A, CR_08900C_A, CR_08920W_A, CR_08930C_A, CR_09060W_A, CR_09070C_A, CR_09100C_A, CR_09230C_A, CR_09330C_A, UBC7, CR_09530C_A, CR_09610C_A, CR_09670C_A, CR_09940W_A, CR_10020C_A, CR_10130W_A, CR_10390W_A, CR_10530W_A,
CSH1, CSM3, CSO99, CSP37, CSR1, CTA2, CTA24, CTA26, CUE5, CUP5, CWH41, CYB2, CYB5, CYP1, CYP5, DAP1, DCC1, DCG1, DDR48, DFG5, DLD2, DOA1, DOG1, DOS2, DOT5,
DPB4, DPM1, DPM2, DPM3, DPP1, DPP2, DUR1,2, DUT1, EBP7, ECI1, ECM331, ECM38, EFH1, EHD3, EMP24, END3, ERG10, ERG24, ERG251, ERG26, ERG28, ERG3, ERG4, ERG6, ERG7,
ERP5, ERV25, ERV29, ERV46, ETR1, FAA2-1, FAD1, FBP1, FCR1, FDH1, FGR34, FGR38, FOX2, FOX3, FRP2, GAD1, GAP2, GAT1, GCY1, GDI1, GEF2, GIN1, GIT3, GIT4, GLC3,
GLK1, GLK4, GLO1, GLO3, GLX3, GND1, GPA2, GPH1, GPI19, GPI8, GRE2, GRE3, GRP1, GRP2, GST2, GTT11, GTT12, GUP1, GYP1, HAC1, HBR2, HEM13, HET1, HGT18, HGT3,
HGT5, HHF1, BIO5, HNT1, HPA2, HRT1, HRT2, HSK3, HSM3, HSP104, HSP21, HSP70, HSP78, HYR1, ICL1, IFD3, IFD6, IFE1, IFI3, IFK2, IFR2, IFU5, IHD1, IHD2, IML2,
INO4, INP51, IPP1, IRO1, ISN1, ITS2, JAB1, KAR2, KNS1, LAP3, LAP41, LEU2, LHS1, LMO1, LPG20, LSP1, MCA1, MCD4, MDH1, MDH1-1, MDH1-3, MDL1, MET15, MIT1, MLH1,
MLS1, MMS21, MNS1, MOH1, MRF1, MRP8, MSH2, MSO1, MUM2, NAT4, NCP1, NCR1, NIF3, NIT2, NPR1, OFR1, OPI3, OPT4, OSH3, OST1, OYE32, PAN1, PCD1, PCL2, PDI1,
PDK2, PDR16, PEP1, PET100, PEX11, PEX17, PEX6, PFY1, PGA13, PGA23, PGA31, PGA33, PGA4, PGA59, PGA62, PGK1, PGM2, PHHB, PHO114, PHO15, PHR1, PIL1, PIN3, PKH3, PLB5,
PMI1, PMM1, PMS1, PMT2, PMT4, PNC1, PNP1, POL30, POL93, POR1, POT1, PPH21, PRB1, PRC2, PRC3, PRD1, PRE1, PRE10, PRI2, PRP13, PST1, PST2, PST3, PUP2, RAD14,
RAD6, RBR1, RCT1, RDI1, RDN18, RDN25, RDN58, RFA2, RGS2, RHO2, RHO3, RIB3, RIB4, RIB5, RIC1, RIM20, RIM9, RNH1, RPN10, RPR1, RRNS, RSR1, RTS1, RTT109, SAP5,
SAR1, SBA1, SBP1, SCL1, SEC12, SEC13, SEC18, SEC20, SEC22, SEC24, SEC3, SEC4, SEC61, SEC62, SEC72, SFC1, SIP5, SIS1, SKP1, KER1, SNL1, SOD3, SOD4, SOL3, SOU1,
SPC2, SPC3, SPS20, SRD1, SRV2, SSR1, STE23, STP4, STT3, STV1, SUC1, SUN41, TAL1, TEM1, TES15, TFP1, TFS1, TGL99, THI13, THI20, TKL1, TLG2, TLO1, TLO13, TLO16,
TLO34, TLO5, TLO7, TLO9, TPK2, TPM2, TPS1, TPS2, TRP99, TRS33, TRX1, TSA1, TSA1B, TTR1, TUP1, UBC15, UBC4, UFE1, UGA1, UGA2, URA3, VMA10, VMA11, VMA13, VMA2,
VMA4, VMA5, VMA7, VMA8, VPH1, VPS2, VPS21, VPS51, VPS70, VRP1, WBP1, WH11, WSC2, XKS1, XYL2, YCP4, YDC1, YKE2, YKT6, YOX1, YPT1, YPT31, YPT52, YPT72, YSA1,
ZCF10, ZCF22, ZCF24, ZCF38, ZRT2, ZWF1, tE(UUC)1, tE(UUC)7, tR(UCU)4

RNA-seq analysis - WT vs TF Deletion (indirect evidence; PMID 29311085). Strain SC5314. Condition: Grown in SC medium buffered at pH 4 with citrate buffer at 30 ºC with agitation until reaching na OD600 of 0.6-0.8. Transcription factor gene deletion. Genes negatively regulated (272):
ADE13, ADE2, ADE5,7, ADE6, AGP3, ALD5, APE2, ARR3, ASK1, ATG15, ATO1, ATO2, AXL2, BEM3, BLM3, BMT9, BUB2, BUB3, C1_00030C_A, C1_00570C_A, C1_00580W_A, C1_01750W_A, C1_02720W_A, C1_03120W_A, C1_03170C_A,
C1_03270W_A, C1_03910C_A, C1_03990W_A, C1_04640W_A, C1_04960C_A, C1_05160C_A, C1_05520W_A, C1_07160C_A, C1_07980C_A, C1_10730W_A, C1_11850W_A, C1_12580W_A, C1_14050C_A, C1_14560C_A, C2_00280C_A, C2_00640W_A, C2_00650W_A, C2_02520W_A, C2_02550C_A, C2_02580W_A, MUD2, MNN42, C2_03760C_A, RIM111, C2_05570C_A,
C2_05770W_A, C2_06030W_A, C2_06890C_A, C2_08090W_A, C2_09480W_A, ECS1, C3_00010C_A, C3_00030C_A, C3_00050C_A, C3_00830C_A, C3_04720C_A, C3_04920C_A, C3_05400C_A, C3_05430W_A, C3_05450C_A, C3_05510W_A, C3_06270C_A, C4_00100C_A, C4_00260W_A, C4_00320C_A, C4_00710W_A, C4_01020C_A, C4_01130C_A, C4_01290W_A, C4_01310W_A,
C4_01660W_A, C4_01760W_A, ATG11, C4_01970W_A, GPI14, C4_02400C_A, C4_02450W_A, C4_02580W_A, C4_02920W_A, MGM1, DNF3, C4_03150W_A, C4_03230C_A, C4_03500C_A, C4_03530W_A, C4_03600C_A, C4_04240C_A, OMA1, C4_04600C_A, C4_04620C_A, C4_04720W_A, C4_04950W_A, C4_05730W_A, C4_05810W_A, C4_05900C_A,
C4_05970W_A, NUM11, C4_06280C_A, C4_06660W_A, C4_07060W_A, BRR2, C4_07130W_A, C4_07170C_A, C5_00390C_A, C5_01960C_A, C5_02810W_A, C5_03450W_A, C5_05510C_A, C6_00540W_A, C6_02790C_A, C6_03370W_A, C6_03420W_A, C6_03780C_A, C6_04440C_A, C7_00260C_A, C7_00880C_A, NSL1, C7_03280C_A, C7_03620C_A, CAN3,
CAS5, CDC48, CDC60, CDH1, CDL1, CFL1, CFL2, CFL4, CHK1, CMK1, CRG1, CR_00010C_A, CR_00420W_A, CR_00470W_A, CR_01090W_A, CR_03260W_A, CR_03730C_A, CR_05680C_A, CR_05770W_A, CR_06250W_A, CR_07480W_A, CR_07840C_A, CR_08260C_A, SLP3, CR_10230W_A,
CR_10510W_A, DAG7, DOA4, ECM21, ECM29, ECM331, FGR13, FGR14, FGR24, FGR51, FMO1, FMP27, FRP3, FRP6, FUN31, GAL1, GAL10, GAL102, GAL7, GCV2, GOA1, GSY1, HAL9, HGT1, HGT12,
HGT13, HGT19, HGT2, HGT6, HGT8, HOS1, HRQ2, HXT5, IFE2, IFF3, IFF9, IFM3, INO1, JEN2, KAP120, KIS2, LEU4, LEU42, MAL31, MDN1, MET3, MIF2, MNN21, MSN5, MXR1,
NIK1, NIP1, NPL4, NUP, NUP85, OFD1, OFI1, OPT7, ORC4, OYE23, PEP7, PEX12, PEX5, PEX7, PFK1, PHO112, PHO113, PHO86, PRR2, PRX1, PSP1, PTP2, PUT2, RAD14, RAD2,
RAD7, RBR2, REP1, RFC2, RGT1, RIM11, RNR21, RPN1, RPN6, RPS27A, RPT2, RPT4, RRNL, SAS3, SGS1, SPC98, SPR1, SSY1, STE4, STF2, STP2, SUL2, TFG1, TIF4631, TNA1,
TOM1, TSC11, TUB4, UBP13, UBP6, UBR1, UCF1, UGA11, UGA33, URA2, VID27, VPS11, VPS36, VTC4, YCG1, YHB4, ZCF14, ZCF15, ZCF26, ZCF28, ZCF6, ZNC1

RNA-seq analysis - TF Over-expression vs WT (indirect evidence; PMID 29311085). Strain SC5314. Condition: Grown in SC medium buffered at pH 7.6 with HEPES buffer at 30 ºC with agitation until reaching na OD600 of 0.6-0.8. Transcription factor gene overexpression. Genes negatively regulated (86):
AGC1, AMO2, BIO2, BLP1, BTA1, MNN44, C1_03620C_A, C1_06630W_A, C1_09440W_A, C2_01960C_A, BNA31, C2_04480W_A, C2_05130W_A, C2_06710W_A, C3_00050C_A, C3_03380W_A, C3_04310C_A, C3_05820W_A, C3_07850W_A, C4_00680W_A, C4_00950C_A, C4_02040W_A, C4_03050C_A, C4_03160C_A, C5_03120W_A,
C6_01470W_A, C6_02190C_A, C6_02450W_A, C7_00230W_A, C7_01670W_A, C7_01960W_A, C7_03780C_A, CAN1, CAP4, CAT2, CFL4, CLN3, CRC1, CRH11, CR_00600C_A, CR_08440W_A, CR_09060W_A, CR_09070C_A, CSM3, CTA2, CTN3, DFG16, ECI1, FEN12, FLC2,
FOX2, GAT1, GIT1, GIT3, GPI8, HBR2, HHO1, IFF4, IRO1, ITS2, MAE1, MTW1, NUP, PDK2, PGA54, PGA62, PHO4, PHO87, PHR2, PRI2, RDN25, RDN58, RTS1, RXT3, SDS24,
SIR2, SSR1, STP1, SUC1, TSC11, UGA33, URA3, VPS70, YTA6, ZCF19, ZCF32

RNA-seq analysis - TF Over-expression vs WT (indirect evidence; PMID 29311085). Strain SC5314. Condition: Grown in SC medium buffered at pH 7.6 with HEPES buffer at 30 ºC with agitation until reaching na OD600 of 0.6-0.8. Transcription factor gene overexpression. Genes positively regulated (54):
ARG11, C1_00520W_A, C1_03240W_A, C1_03260W_A, C1_03870C_A, C1_06800W_A, C1_10630C_A, C1_10950C_A, C1_10970W_A, C1_12540W_A, C2_07290W_A, C2_08840W_A, C3_02880W_A, C3_07370W_A, C4_07060W_A, C5_01290C_A, C5_02070C_A, C5_03530C_A, C5_04900C_A, C5_05460C_A, C5_05510C_A, C6_00680C_A, C6_02250W_A, C7_02460C_A, C7_02930C_A,
CEK2, CHR1, CRP1, CR_02030C_A, CR_02470W_A, CR_04500C_A, CR_06970C_A, CR_07030C_A, EHT1, ENA2, FGR14, LTP1, MLC1, MRV2, PAPALPHA, PHO89, POP3, RIM101, RMS1, RNR21, SIT1, SNM1, SPB4, TOP1, TPO4,
UBA4, UGA4, ZCF5, tR(UCU)3

RNA-seq analysis - WT vs TF Deletion (indirect evidence; Chow 2019, PMID 31053593). Strain PC538. Condition: Grown in YEP-Gal (2% agar) solid medium for 24 h. Transcription factor gene deletion. TF Rim101 contains the mutation 531 associated to Deletion. Genes negatively regulated (202):
AAP1, ACH1, ACS1, ACS2, ADH5, ADO1, ALD6, ALR1, ALT1, ANB1, APE3, AQY1, ARO1, ARO10, ARO4, ASC1, BAT21, BAT22, BNA4, BUD5, C1_03370W_A, C1_03440C_A, C1_03620C_A, C1_04180W_A, C1_05720W_A,
YPK1, C1_11770C_A, C1_12990W_A, C2_00740C_A, C3_05150W_A, C3_05880C_A, C3_07110W_A, C4_00590C_A, C4_03810W_A, C4_04800W_A, C5_00790C_A, C7_00780W_A, CDC39, CDC47, CHC1, CMK2, CPP1, CRC1, CR_03520C_A, CR_04300W_A, CR_08350W_A, CTN3, DDR48, DED81, DEF1,
DLD1, DOA1, ECM17, ECM29, EFB1, EFT2, ENA2, ERG1, ERG10, ERG11, ERG13, ERG2, ERG24, ERG25, ERG26, ERG27, ERG28, ERG5, ERG6, ERG7, ERG9, FAS1, FUS1, GDH2, GIT1,
GLT1, HCM1, HHF1, HMG1, HOF1, HTA1, ICL1, ILV3, ILV5, IPP1, LCB2, LYS1, LYS21, LYS4, LYS9, MCA1, MSC7, MET6, MIS11, MLS1, MNN14, MNN4, MNT1, MOB1, MON2,
MRR1, MVD, NRG2, OSH3, OST1, PCK1, PDR6, PGA1, PHO100, PHO112, PHO84, PHO89, PIR1, PLB2, PMA1, PRP45, PTC2, PUT4, QDR2, RAD3, RAD52, RLI1, RNR1, RNR21, RPL10,
RPL10A, RPL11, RPL12, RPL15A, RPL16A, RPL17B, RPL18, RPL21A, RPL23A, RPL25, RPL27A, RPL3, RPL30, RPL32, RPL38, RPL43A, RPL4B, RPL5, RPL82, RPL8B, RPP0, RPP1A, RPP1B, RPP2A, RPP2B,
RPS1, RPS12, RPS14B, RPS15, RPS16A, RPS18, RPS20, RPS21, RPS21B, RPS22A, RPS24, RPS28B, RPS3, RPS4A, RPS5, RPS6A, RPS7A, RPS8A, RPS9B, RSP5, SAC1, SAL6, SAP9, SBP1, SEC18,
SER1, SER33, SET2, SFC1, SIR2, SRR1, SSB1, SSK1, STE13, STE23, TBF1, TEF1, TEF2, THS1, TNA1, TPO4, TUP1, UBA1, UBI3, UTP22, VAS1, VTC3, VTC4, WHI3, YHB1,
YHM2, YST1

RNA-seq analysis - WT vs TF Deletion (indirect evidence; Chow 2019, PMID 31053593). Strain PC538. Condition: Grown in YEP-Gal (2% agar) solid medium for 24 h. Transcription factor gene deletion. TF Rim101 contains the mutation 531 associated to Deletion. Genes positively regulated (176):
ATP14, ATP16, ATP17, ATP18, ATP19, ATP20, ATP4, ATP7, ATX1, AUR1, AUT7, C1_00860W_A, C1_01580W_A, C1_02160W_A, C1_02490C_A, C1_03280W_A, C1_04370C_A, C1_05830W_A, C1_08470W_A, C1_09620C_A, C1_10470W_A, C1_10730W_A, C1_11790W_A, C1_14090W_A, C2_00290W_A,
C2_01650W_A, C2_01740C_A, C2_01860C_A, C2_03950W_A, MIG2, C2_10810W_A, C3_00340W_A, PMP3, C3_02040C_A, C3_06050C_A, C3_06110C_A, C3_06240C_A, C4_00660W_A, ATG11, C4_02820W_A, C4_02860W_A, C5_00130C_A, C5_00820W_A, C5_01170W_A, C5_01420W_A, C5_04770W_A, C6_01980C_A, C6_03460W_A, C7_00120W_A, C7_01940C_A,
C7_02120C_A, C7_03000C_A, C7_03590C_A, CDC34, CFL2, CHA1, CHS7, COQ5, COX11, COX13, COX17, COX7, COX8, COX9, CPA1, CR_01370C_A, VHT1, CR_04140W_A, CR_04580W_A, CR_08550W_A, CR_09750C_A, CR_10830C_A, CYC3, DJP1, DOT6,
EAF6, ECM15, ECM4, EPL1, ERO1, ETR1, FRE3, GAP1, GAT1, GDH3, GLG2, GLO1, GPX1, GRE2, GRX1, GUT2, HAL22, HGT8, HMS1, HPA2, HSP12, HSP31, HSP60, HSP78, HXT5,
IFE1, IFE2, KEL1, KRE1, KTI11, KTI12, LAC1, MAL31, MAM33, MDJ1, MEP2, MFA1, MGE1, MHP1, MIA40, MIR1, MOH1, C5_01700W_A, MRP17, MRP2, MRP7, MRPL33, MRPL40, MRPS9, MSM1,
MSN4, NAT2, NCE103, OPI3, OXR1, PAM16, PDE2, PET9, PEX17, PEX4, PHM7, PIR32, POR1, PUF3, QCR7, RAD16, RAD2, RAD54, RIB4, RIM8, RNR3, SCS7, SDH4, SEF1, SGA1,
SNQ2, SOL1, SSC1, STE2, STI1, STP4, SUI1, SUR2, SUV3, SYG1, TDH3, TIM8, TIM9, TOM40, TOM6, TOM70, UBC8, UGA3, UGA4, URA1, URA2, URA3, URA4, VPS28, WSC4,
YPT52
